MNXR204435: reaction in the MetaNetX namespace

Reaction: NADH (MNXM10) + (E)-cinnamate (MNXM1371727) + H(+) (MNXM1) + O2 (MNXM735438) = Cis-3-(3-carboxyethenyl)-3,5-cyclohexadiene-1,2-diol (MNXM730951) + NAD(+) (MNXM8)
Mass and charge balanced.
Compounds:
- NADH (MNXM10; chebi:57945), C21H27N7O14P2, charge -2, SMILES NC(=O)C1=CN([C@@H]2O[C@H](COP(=O)([O-])OP(=O)([O-])OC[C@H]3O[C@@H](N4C=NC5=C4N=CN=C5N)[C@H](O)[C@@H]3O)[C@@H](O)[C@H]2O)C=CC1
- (E)-cinnamate (MNXM1371727; chebi:15669), C9H7O2, charge -1, SMILES O=C([O-])/C=C/C1=CC=CC=C1
- H(+) (MNXM1; mnx:PROTON), H, charge 1, SMILES [H+]
- O2 (MNXM735438; chebi:15379), O2, charge 0, SMILES O=O
- Cis-3-(3-carboxyethenyl)-3,5-cyclohexadiene-1,2-diol (MNXM730951; biggM:cenchddd), C9H9O4, charge -1, SMILES O=C([O-])C=CC1=CC=CC(O)C1O
- NAD(+) (MNXM8; chebi:57540), C21H26N7O14P2, charge -1, SMILES NC(=O)C1=CC=C[N+]([C@@H]2O[C@H](COP(=O)([O-])OP(=O)([O-])OC[C@H]3O[C@@H](N4C=NC5=C4N=CN=C5N)[C@H](O)[C@@H]3O)[C@@H](O)[C@H]2O)=C1

The same reaction in each source database:
- VMH CINNDO: O2 + h + Nicotinamide adenine dinucleotide - reduced + trans-Cinnamate => Nicotinamide adenine dinucleotide + cis-3-(3-carboxyethenyl)-3,5-cyclohexadiene-1,2-diol
